Organism: Streptococcus equi subsp. equi (strain 4047)

Member: Glycerol-3-phosphate dehydrogenase [NAD(P)+], gene gpsA (SEQ_0290), UniProt C0M6I2, EC 1.1.1.94
  dihydroxyacetone phosphate + NADH + H(+) => sn-glycerol 3-phosphate + NAD(+) [RHEA:11092]
  dihydroxyacetone phosphate + NADPH + H(+) => sn-glycerol 3-phosphate + NADP(+) [RHEA:11096]
  Location: Cytoplasm
  Function: Catalyzes the reduction of the glycolytic intermediate dihydroxyacetone phosphate (DHAP) to sn-glycerol 3-phosphate (G3P), the key precursor for phospholipid synthesis.
  Evidence for the pathway: by sequence model

Pathway: glycerophospholipid metabolism (membrane lipid metabolism) in Streptococcus equi subsp. equi (strain 4047).
